Pathway: isopentenyl diphosphate biosynthesis via DXP pathway
Organism: Bifidobacterium longum (strain NCC 2705)

Class: Isoprenoid biosynthesis

Sub-pathway: isopentenyl diphosphate from 1-deoxy-D-xylulose 5-phosphate
Step 1 of 6: 1-deoxy-D-xylulose 5-phosphate reductoisomerase, gene dxr (BL0097), UniProt Q8G7Y7, EC 1.1.1.267
  1-deoxy-D-xylulose 5-phosphate + NADPH + H(+) => 2-C-methyl-D-erythritol 4-phosphate + NADP(+) [RHEA:13717]
  Cofactors: Mg(2+), Mn(2+)
  Function: Catalyzes the NADPH-dependent rearrangement and reduction of 1-deoxy-D-xylulose-5-phosphate (DXP) to 2-C-methyl-D-erythritol 4-phosphate (MEP).
  Evidence for the pathway: by sequence model
Step 2 of 6: 2-C-methyl-D-erythritol 4-phosphate cytidylyltransferase, gene ispD (BL0324), UniProt Q8G7E2, EC 2.7.7.60
  2-C-methyl-D-erythritol 4-phosphate + CTP + H(+) = 4-CDP-2-C-methyl-D-erythritol + diphosphate [RHEA:13429]
  Evidence for the pathway: by sequence model
Step 3 of 6: 4-diphosphocytidyl-2-C-methyl-D-erythritol kinase, gene ispE (BL0656), UniProt Q8G6I4, EC 2.7.1.148
  4-CDP-2-C-methyl-D-erythritol + ATP = 4-CDP-2-C-methyl-D-erythritol 2-phosphate + ADP + H(+) [RHEA:18437]
  Function: Catalyzes the phosphorylation of the position 2 hydroxy group of 4-diphosphocytidyl-2C-methyl-D-erythritol.
  Evidence for the pathway: by sequence model
Step 4 of 6: 2-C-methyl-D-erythritol 2,4-cyclodiphosphate synthase, gene ispF (BL0997), UniProt Q8G5L2, EC 4.6.1.12
  4-CDP-2-C-methyl-D-erythritol 2-phosphate = 2-C-methyl-D-erythritol 2,4-cyclic diphosphate + CMP [RHEA:23864]
  Cofactors: a divalent metal cation
  Function: Involved in the biosynthesis of isopentenyl diphosphate (IPP) and dimethylallyl diphosphate (DMAPP), two major building blocks of isoprenoid compounds. Catalyzes the conversion of 4-diphosphocytidyl-2-C-methyl-D-erythritol 2-phosphate (CDP-ME2P) to 2-C-methyl-D-erythritol 2,4-cyclodiphosphate (ME-CPP) with a corresponding release of cytidine 5-monophosphate (CMP).
  Evidence for the pathway: by sequence model
Step 5 of 6: 4-hydroxy-3-methylbut-2-en-1-yl diphosphate synthase (flavodoxin), gene ispG (BL0098), UniProt Q8G7Y6, EC 1.17.7.3
  (2E)-4-hydroxy-3-methylbut-2-enyl diphosphate + oxidized [flavodoxin] + H2O + 2 H(+) = 2-C-methyl-D-erythritol 2,4-cyclic diphosphate + reduced [flavodoxin] [RHEA:43604]
  Cofactors: [4Fe-4S] cluster
  Evidence for the pathway: by sequence model
Step 6 of 6: 4-hydroxy-3-methylbut-2-enyl diphosphate reductase, gene ispH (BL1361), UniProt Q8G4L8, EC 1.17.7.4
  isopentenyl diphosphate + 2 oxidized [2Fe-2S]-[ferredoxin] + H2O = (2E)-4-hydroxy-3-methylbut-2-enyl diphosphate + 2 reduced [2Fe-2S]-[ferredoxin] + 2 H(+) [RHEA:24488]
  dimethylallyl diphosphate + 2 oxidized [2Fe-2S]-[ferredoxin] + H2O = (2E)-4-hydroxy-3-methylbut-2-enyl diphosphate + 2 reduced [2Fe-2S]-[ferredoxin] + 2 H(+) [RHEA:24825]
  Cofactors: [4Fe-4S] cluster
  Evidence for the pathway: by sequence model
